SAH_riboswitch regulon
Burkholderia glumae BGR1, RegPrecise 3

Biological process: Methionine metabolism
Effector: S-adenosylhomocysteine
Regulator family: RF01057
Regulog: SAH_riboswitch - Burkholderia
Regulator type: RNA regulatory element
Size: 3 genes in 1 operons
Method: comparative genomics reconstruction; positions are relative to the first gene's start codon

Regulated operons:
- ahcY-PF04020-metF. Element: TTTCCGAGGAGCGTT... at -169 (score 45.7). Genes: ahcY (bglu_1g01990): Adenosylhomocysteinase (EC 3.3.1.1); PF04020 (bglu_1g02000): Predicted membrane protein; metF (bglu_1g02010): 5,10-methylenetetrahydrofolate reductase (EC 1.5.1.20).
